# Carbamazepine-10,11-epoxide
KEGG compound C07496
Also called: Carbamazepine epoxide

Properties
Formula: C15H12N2O2
Exact mass: 252.0899
Mol weight: 252.27

Reactions
Carbamazepine + NADPH + H+ + Oxygen <=> Carbamazepine-10,11-epoxide + NADP+ + H2O (R08312, EC 1.14.14.1, 1.14.14.-)
Carbamazepine-10,11-epoxide + H2O <=> Dihydroxycarbazepine (R08314, EC 3.3.2.-)

Pathways
Drug metabolism - cytochrome P450 (map00982)

Cross-references
CAS: 36507-30-9
PubChem: 9699
ChEBI: 3388
J-GLOBAL: J9.164B
